Organism: Oryza sativa

Steps in order:

Reaction 1: delta-carotene->epsilon-carotene
Equation: delta-carotene -> epsilon-carotene
Location: cytosol
Delta-carotene is converted into epsilon-carotene by enzymatic activity of an unknown gene product.
Leads to: step 2

Reaction 2: epsilon-ring hydroxylase
Equation: epsilon-carotene + O2 + hydrogen donor -> epsilon,epsilon-carotene-3-diol + H2O + hydrogen acceptor
Location: cytosol
Catalysed by: epsilon hydroxylase (LOC_OS10G39930.1) (Os10g0546600)
Epsilon-carotene is converted into epsilon,epsilon-carotene-3-diol by enzymatic activity of epsilon hydroxylase.
Leads to: step 3

Reaction 3: epsilon-ring hydroxylase
Equation: epsilon,epsilon-carotene-3-diol + O2 + hydrogen donor -> lactucaxanthin + H2O + hydrogen acceptor
Location: cytosol
Catalysed by: epsilon hydroxylase (LOC_OS10G39930.1) (Os10g0546600)
Epsilon,epsilon-carotene-3-diol is converted into lactucaxanthin by enzymatic activity of epsilon hydroxylase.

Members (1): Os10g0546600

Pathway: Lactucaxanthin biosynthesis
Plant Reactome R-OSA-1119492; GO: xanthophyll biosynthetic process (GO:0016123)

Parent pathway: Secondary metabolism

lactucaxanthin biosynthesis